Pathway: thiamine diphosphate biosynthesis
Organism: Streptomyces coelicolor (strain ATCC BAA-471 / A3(2) / M145)

Class: Cofactor biosynthesis

Member: Phosphomethylpyrimidine synthase, gene thiC (SCO3928), UniProt Q9X9U0, EC 4.1.99.17
  5-amino-1-(5-phospho-beta-D-ribosyl)imidazole + S-adenosyl-L-methionine = 4-amino-2-methyl-5-(phosphooxymethyl)pyrimidine + CO + 5'-deoxyadenosine + formate + L-methionine + 3 H(+) [RHEA:24840]
  Cofactors: [4Fe-4S] cluster
  Function: Catalyzes the synthesis of the hydroxymethylpyrimidine phosphate (HMP-P) moiety of thiamine from aminoimidazole ribotide (AIR) in a radical S-adenosyl-L-methionine (SAM)-dependent reaction.
  Evidence for the pathway: by sequence model
Member: Thiazole synthase, gene thiG (SCO2109), UniProt Q9S2N4, EC 2.8.1.10
  [ThiS sulfur-carrier protein]-C-terminal-Gly-aminoethanethioate + 2-iminoacetate + 1-deoxy-D-xylulose 5-phosphate = [ThiS sulfur-carrier protein]-C-terminal Gly-Gly + 2-[(2R,5Z)-2-carboxy-4-methylthiazol-5(2H)-ylidene]ethyl phosphate + 2 H2O + H(+) [RHEA:26297]
  Location: Cytoplasm
  Function: Catalyzes the rearrangement of 1-deoxy-D-xylulose 5-phosphate (DXP) to produce the thiazole phosphate moiety of thiamine. Sulfur is provided by the thiocarboxylate moiety of the carrier protein ThiS. In vitro, sulfur can be provided by H(2)S.
  Evidence for the pathway: by sequence model

Sub-pathway: 4-amino-2-methyl-5-diphosphomethylpyrimidine from 5-amino-1-(5-phospho-D-ribosyl)imidazole
Step 2 of 3: Hydroxymethylpyrimidine/phosphomethylpyrimidine kinase, gene thiD (SCO5563), UniProt Q9ZBR6, EC 2.7.1.49, 2.7.4.7
  4-amino-5-hydroxymethyl-2-methylpyrimidine + ATP = 4-amino-2-methyl-5-(phosphooxymethyl)pyrimidine + ADP + H(+) [RHEA:23096]
  4-amino-2-methyl-5-(phosphooxymethyl)pyrimidine + ATP = 4-amino-2-methyl-5-(diphosphooxymethyl)pyrimidine + ADP [RHEA:19893]
  Function: Catalyzes the phosphorylation of hydroxymethylpyrimidine phosphate (HMP-P) to HMP-PP, and of HMP to HMP-P.
Step 3 of 3: Hydroxymethylpyrimidine/phosphomethylpyrimidine kinase, gene thiD (SCO5563), UniProt Q9ZBR6, EC 2.7.1.49, 2.7.4.7
  4-amino-5-hydroxymethyl-2-methylpyrimidine + ATP = 4-amino-2-methyl-5-(phosphooxymethyl)pyrimidine + ADP + H(+) [RHEA:23096]
  4-amino-2-methyl-5-(phosphooxymethyl)pyrimidine + ATP = 4-amino-2-methyl-5-(diphosphooxymethyl)pyrimidine + ADP [RHEA:19893]
  Function: Catalyzes the phosphorylation of hydroxymethylpyrimidine phosphate (HMP-P) to HMP-PP, and of HMP to HMP-P.

Sub-pathway: thiamine phosphate from 4-amino-2-methyl-5-diphosphomethylpyrimidine and 4-methyl-5-(2-phosphoethyl)-thiazole
Step 1 of 1: Thiamine-phosphate synthase, gene thiE (SCO2104), UniProt Q9S2V2, EC 2.5.1.3
  2-[(2R,5Z)-2-carboxy-4-methylthiazol-5(2H)-ylidene]ethyl phosphate + 4-amino-2-methyl-5-(diphosphooxymethyl)pyrimidine + 2 H(+) = thiamine phosphate + CO2 + diphosphate [RHEA:47844]
  2-(2-carboxy-4-methylthiazol-5-yl)ethyl phosphate + 4-amino-2-methyl-5-(diphosphooxymethyl)pyrimidine + 2 H(+) = thiamine phosphate + CO2 + diphosphate [RHEA:47848]
  4-methyl-5-(2-phosphooxyethyl)-thiazole + 4-amino-2-methyl-5-(diphosphooxymethyl)pyrimidine + H(+) = thiamine phosphate + diphosphate [RHEA:22328]
  Cofactors: Mg(2+)
  Function: Condenses 4-methyl-5-(beta-hydroxyethyl)thiazole monophosphate (THZ-P) and 2-methyl-4-amino-5-hydroxymethyl pyrimidine pyrophosphate (HMP-PP) to form thiamine monophosphate (TMP).
  Evidence for the pathway: by sequence model
